Pathway figure: ‘melanoma-enriched’ microRNA miR-4731-5p acts as a tumour suppressor
Paper: The ‘melanoma-enriched’ microRNA miR-4731-5p acts as a tumour suppressor. Mitchell S. Stark, et al. Oncotarget. 2016 Aug 2;7(31):49677-49687. PMC5226538, Figure 3
Automatic matches of the figure's words to Homo sapiens gene names (unchecked): SMC3, SMAD4, MDM2, SKP2, BUB1, PCNA, CDK6, CDK4, CDK2, CDK7, MYT1, CDH1, E2F1, DBF4

Caption: This highlights that miR-4731 has the potential to play a critical role in modulating cell cycle progression.
